Thermodynamics of the reactions of acetaldehyde dehydrogenase (acetylating) (EC 1.2.1.10), NIST TECRDB

acetaldehyde(aq) + CoA(aq) + NAD(aq) = acetyl-CoA(aq) + NADH(aq)
  Stadtman E.R.; Burton R.M.; Methods Enzymol.; 1 518 (1955). Buffer: Tris.
  - K' 1200, T 298.15 K, pH 7, rating C
acetaldehyde(aq) + CoA(aq) + NAD(aq) = acetyl-CoA(aq) + NADH(aq)
  Burton R.M.; Stadtman E.R.; J. Biol. Chem.; 202 873 (1953). Method: spectrophotometry. Buffer: imidazole (0.033 mol dm-3)+ HCl.
  - K' 2000, T 298.15 K, pH 7.3, rating B
  - K' 7200, T 298.15 K, pH 7.89, rating B
  - K' 8200, T 298.15 K, pH 7.8, rating B